# GNB1-GNG2-HDAC5 complex

Organism: Homo sapiens
Source: CORUM
Cell line: HEK293A cells
Purification: two hybrid; coimmunoprecipitation
Reference: PMID 16221676

The class II HDAC5 binds to GNB1/GNG2 via itsC-terminal domain. The transcriptional co-repressionactivity is then inhibited (PMID: 16221676).

Subunits (3):
- HDAC5 (histone deacetylase 5): Histone deacetylase 5
- GNB1 (G protein subunit beta 1): Guanine nucleotide-binding protein G(I)/G(S)/G(T) subunit beta-1
- GNG2 (G protein subunit gamma 2): Guanine nucleotide-binding protein G(I)/G(S)/G(O) subunit gamma-2

Functions: histone deacetylase binding; negative regulation of DNA-templated transcription
